Glycan: (Gal)1 (GalNAc)1 (GlcNAc)1 (Neu5Ac)1
KEGG glycan G11520

Properties:
* Mass: 877.8
* Composition: (Gal)1 (GalNAc)1 (GlcNAc)1 (Neu5Ac)1

Cross-references:
* GlyTouCan: G53869ZZ
* JCGGDB: JCGG-STR015610

References:
* Capon C et al. Sd(a)-antigen-like structures carried on core 3 are prominent features of glycans from the mucin of normal human descending colon. Biochem J 358:657-64 (2001) PMID:11577689
